dnase1l1l (ZFIN:ZDB-GENE-040718-100)
GO-CAM causal activity model. Organism: Danio rerio.

Annotated activities:
- dnase1l1l acts causally upstream of or within lens development in camera-type eye [mutant phenotype: PMID 25127661]
- dnase1l1l acts causally upstream of or within retina development in camera-type eye [mutant phenotype: PMID 25127661]